fatty acid alpha-oxidation
Source: HumanCyc, through Pathway Commons. Organism: Homo sapiens.
Genes (4): ACSM1, HACL1, PHYH, SLC27A2
Small molecules (6): 2-oxoglutarate(2-); adenosine 5'-monophosphate(2-); coenzyme A(4-); formate; formyl-CoA(4-); succinate(2-)
Pathway Commons derived these pairs by rule from the database's reactions. Any PMIDs belong to those reactions, and may not test the pair.

Relations between its molecules:
- PHYH catalyses a step that precedes the step catalysed by HACL1 [PMID 8144536, 8954107, 9166898, 9326940, 10468558, 10767344 and 6 more].
- SLC27A2 catalyses a step that precedes the step catalysed by PHYH [PMID 8954107, 9326940, 10198260, 10767344, 11356164, 11555634 and 3 more].
- 2-oxoglutarate(2-) is consumed under control of PHYH [PMID 8954107, 9326940, 9565335, 10767344, 11555634, 16186124 and 1 more].
- coenzyme A(4-) is consumed under control of ACSM1 [PMID 3297476, 10434065, 11470804, 12616642]; SLC27A2 [PMID 9784915, 10198260, 10479480, 10675551, 10749848, 11060359 and 10 more].
- 2-oxoglutarate(2-) is used to produce succinate(2-) [PMID 164442, 194596, 214345, 627563, 687595, 1323838 and 177 more].
- coenzyme A(4-) is used to produce adenosine 5'-monophosphate(2-) [PMID 3705620, 5862532, 7061490, 7061494, 10198260, 10434065 and 28 more].
- formyl-CoA(4-) is used to produce coenzyme A(4-), formate [PMID 11341778, 11591435].
- ACSM1 controls production of adenosine 5'-monophosphate(2-) [PMID 10434065, 11470804, 12616642].
- HACL1 controls production of formyl-CoA(4-) [PMID 8144536, 10468558, 11356164, 11591435, 15644336, 21683154 and 2 more].
- PHYH controls production of succinate(2-) [PMID 8954107, 9326940, 9565335, 10767344, 11555634, 16186124 and 1 more].
- SLC27A2 controls production of adenosine 5'-monophosphate(2-) [PMID 10198260, 10479480, 10749848, 11980911, 21683154, 27892461].